# LF2+UBB
Organism: Homo sapiens
Identifier: complex of P0C725_P0CG47

Regulation collected from pathway and interaction resources:
1. ADRM1+PSMA1+PSMA2+PSMA3+PSMA4+PSMA5+PSMA6+PSMA7+PSMB1+PSMB2+PSMB3+PSMB4+PSMB5+PSMB6+PSMB7+PSMC1+PSMC2+PSMC3+PSMC4+PSMC5+PSMC6+PSMD1+PSMD11+PSMD12+PSMD13+PSMD14+PSMD2+PSMD3+PSMD4+PSMD6+PSMD7+PSMD8+SEM1 complex inhibits LF2+UBB [SIGNOR; PMID 15571818]